Using metabolic chemical reporters (MCRs) to detect cellular metabolism
Chemical Reporter for Visualizing Metabolic Cross-Talk between Carbohydrate Metabolism and Protein Modification. Balyn W. Zaro, et al. ACS Chem Biol. 2014 Sep 19;9(9):1991-1996. PMC4168799, F1

Using metabolic chemical reporters (MCRs) to detect cellular metabolism. (a) Salvaged N-acetyl glucosamine (GlcNAc) can enter a linear biosynthetic pathway that yields UDP-GlcNAc that can be directly incorporated onto glycoproteins. Additionally, GlcNAc metabolic intermediates can enter branching pathways to generate acetate and other monosaccharides. (b) MCRs have the potential to isolate branching metabolic pathways, such as the transformation of GlcNAc into acetate and subsequent acetylation of proteins.

Text mining of the figure suggests these Homo sapiens genes: OFCC1, BMP8B, BMP8A, LARP6, MUC5AC
